Reaction: AH2 + adenosine 5'-phosphosulfate = A + sulfite + AMP
Not balanced or not checked.

The same reaction in each source database:
- ModelSEED: AMP + Sulfite + A = APS + AH2

Names: AMP,sulfite:acceptor oxidoreductase (adenosine-5'-phosphosulfate-forming); R00860; adenylyl-sulfate reductase
EC numbers: 1.8.99.2 (adenylyl-sulfate reductase)
Source identifiers: ModelSEED rxn05903
MetaNetX MNXR189465
